A KEGG ortholog group

[Functional classification]
* KEGG Orthology (KO) > Brite Hierarchies > Protein families: genetic information processing > Transcription factors
* Transcription factors > Prokaryotic type > Helix-turn-helix > Lrp/AsnC family

The ortholog described above: Lrp/AsnC family transcriptional regulator, regulator for asnA, asnC and gidA
KEGG ortholog K03718
Symbol: asnC

[Genes in model organisms]
* Escherichia coli K-12 MG1655: asnC

[Cross-references]
* COG: COG1522
